# TPP regulon

Organism: Bifidobacterium breve DSM 20213
Source: RegPrecise 3
Regulator type: RNA regulatory element
Size: 8 genes in 4 operons
Method: comparative genomics reconstruction; positions are relative to the first gene's start codon

Regulated operons:
Operon thiS-thiG
  Element: CGTAACGAACGGGAG... at -279 (score 51.3)
  thiS (BIFBRE_00980): Sulfur carrier protein ThiS
  thiG (BIFBRE_00981): Thiazole biosynthesis protein ThiG
Operon ykoE-ykoD-ykoC
  Element: GGAGTTGACACGGGA... at -170 (score 46.3)
  ykoE (BIFBRE_00957): Substrate-specific component YkoE of thiamin-regulated ECF transporter for HydroxyMethylPyrimidine
  ykoD (BIFBRE_00958): Duplicated ATPase component YkoD of energizing module of thiamin-regulated ECF transporter for HydroxyMethylPyrimidine
  ykoC (BIFBRE_00959): Transmembrane component YkoC of energizing module of thiamin-regulated ECF transporter for HydroxyMethylPyrimidine
Operon thiM-thiEC
  Element: CAACGTAATGCAGGG... at -201 (score 58.2)
  thiM (BIFBRE_00589): Hydroxyethylthiazole kinase (EC 2.7.1.50)
  thiEC (BIFBRE_00588): Thiamin-phosphate pyrophosphorylase (EC 2.5.1.3) / Thiamin biosynthesis protein ThiC
Operon tenA
  Element: GCGCATTGCAGGGGA... at -156 (score 38)
  tenA (BIFBRE_01283): Thiaminase II (EC 3.5.99.2)

Biological process: Thiamine biosynthesis
Effector: Thiamine pyrophosphate
Regulator family: RF00059
Regulog: TPP - Bifidobacteriaceae
